Automatic matches of the figure's words to Homo sapiens gene names (unchecked): CYLD, USP15, USP19, TNF, TRADD, TRAF2, TAB2, TAB3, TRAF6
Automatic matches of the figure's words to Mus musculus gene names (unchecked): Cyld, Usp15, Usp19, Usp7, Tnf, Tradd, Traf2, Tab2, Tab3, Usp25, Usp16, act, Traf6

Caption: In response to TNF, TNFR conjugates with TRADD, recruiting the kinase RIPK1 and ubiquitin E3 ligase TRAF2/5. TRAF2 associates with cIAP1 and 2 to modify multiple components in TNFR1 complex with Lys63 polyubiquitin (left side of the figure). Stimulation of Toll-like receptors (TLR) or interleukin-1 receptor (IL-1R) induces the arrangement of the Myddosome complex consisting of MyD88, IRAK4, IRAK1. Subsequently, IRAK1 is phosphorylated by IRAK4 and subsequently recruits the ubiquitin E3 ligase TRAF6 (middle side of the figure). Upon the stimulation of IL-17, IL-17R engages Act1 to mediate the recruitment of TRAF6. In all these cases, ubiquitination serves to recruit TAB2/TAB3/TAK1 and then NEMO/IKK kinase complexes, activating NF-κB signalling (right side of the figure). USPs including CYLD, USP7, USP15, USP16, USP19 and USP25 counteract the NF-κB signalling. CYLD removes Lys63-linked polyubiquitin chains from several substrates such as TNFR, TRADD, RIP1, TRAF2/5, cIAP1/2, MyD88 and TRAF6, negatively regulating NF-κB activation. USP15 deubiquitinates Lys48-linked polyubiquitination to maintain TAB2 stability and enhance NF-κB signalling induced by TNF and IL-1β. Similarly, upon TNF and IL-1β stimulation, USP19 removes Lys63- and Lys27-linked polyubiquitin chains from TAK1 and negatively regulates the activation of NF-kB. USP16 deubiquitinates Lys33-linked polyubiquitination from IKKβ and activates NF-kB. In IL-17 induced signalling, USP25 deubiquitinates Lys63-linked ubiquitination of TRAF6 mediated by Act1 and negatively regulates NF-κB signalling. Instead of regulating signals in the upstream of NF-κB, USP7 interacts with NF-κB subunits and deubiquitinates Lys48-linked ubiquitin chains, inhibiting p65 degradation and promoting NF-κB signalilng.
Paper: Ubiquitin-specific proteases in inflammatory bowel disease-related signalling pathway regulation. Rirong Chen, et al. Cell Death Dis. 2022 Feb;13(2):139. PMC8831562, F2
Pathway figure: USPs and NFKB signalling
